Caption: Pathway of serotonin (5-HT) synthesis.
Paper: The 5-HT1A receptor in Major Depressive Disorder. Joshua Kaufman, et al. Eur Neuropsychopharmacol. ;26(3):397-410. PMC5192019, F2
Pathway figure: Pathway of serotonin (5-HT) synthesis
